PCMT1 (Homo sapiens): relations recorded in Comparative Toxicogenomics Database
Pathway Commons computed the links between genes from records about chemicals. Many just mean that two genes share a chemical or a treatment in the cited papers.

PCMT1 has its expression controlled by FGF2 [PMID 37664457].
PCMT1 has its state changed by AQP7 [PMID 11972053, 32406909]; AQP9 [PMID 11972053, 19341753, 32406909]; AS3MT [PMID 28537708, 32406909]; CTSL [PMID 23968587, 32406909]; GSTO1 [PMID 16930657, 32406909]; OGA; PNP [PMID 12928150, 19248796, 32406909]; SLCO1B1 [PMID 16479312, 32406909].
PCMT1 is affected by 17beta-hydroxy-17-methylestra-4,9,11-trien-3-one [PMID 17010196]; 2,2',4,4'-Tetrabromodiphenyl ether [PMID 31675489]; 2,4,6-tribromophenol [PMID 31675489]; 2,4-dibromophenyl 2,4,6-tribromophenyl ether [PMID 31675489]; 2-methylcholine [PMID 21179406]; 3,3',5,5'-tetrabromobisphenol A [PMID 31675489]; Aflatoxin B2 alpha [PMID 30157460]; Lithium [PMID 19949822]; N-acetyl-L-cysteine [PMID 24631677]; aflatoxin B1 [PMID 27153756, 30157460]; all-trans-retinoic acid [PMID 15498508]; aristolochic acid A [PMID 33212167]; arsenite(3-) [PMID 32406909]; atrazine [PMID 22378314]; azoxystrobin [PMID 33512557]; benzatropine [PMID 34122009]; benzo[a]pyrene [PMID 27901495, 30157460]; benzo[e]pyrene [PMID 30157460]; bisphenol A [PMID 29275510, 37567409]; cadmium atom [PMID 35301059]; chloropicrin [PMID 26352163]; chromium(6+) [PMID 28596144]; cobalt dichloride [PMID 16622835]; crocidolite asbestos [PMID 29279043, 29523930]; cyclosporin A [PMID 20106945].
PCMT1 is affected by decabromodiphenyl ether [PMID 31675489]; diazinon [PMID 22964155]; dicrotophos [PMID 28302478]; dopamine [PMID 24631677]; doxorubicin [PMID 29803840]; enzyme inhibitor [PMID 23301498]; haloperidol [PMID 34122009]; hydrogen peroxide [PMID 24631677]; ivermectin [PMID 32959892]; methapyrilene [PMID 30157460]; okadaic acid [PMID 19397276]; perfluorooctanoic acid [PMID 26879310]; picoxystrobin [PMID 33512557]; ribonucleotide; rotenone [PMID 24631677, 33512557]; sarin [PMID 19522546]; tamibarotene [PMID 15498508]; valproic acid [PMID 23179753, 25979313, 28001369, 29154799].
PCMT1 is in a complex with G3BP1.